A drug

## Properties
  Formula: C32H37NO12
  Exact mass: 627.2316
  Mol weight: 627.63
  Source: Streptomyces peucetius

## Efficacy
  Antineoplastic, Topoisomerase II inhibitor

## Targets
  TOP2

## Class
  Antineoplastic
  DG01682  Anthracycline antineoplastic
  DG01529  Topoisomerase inhibitor
  DG01527  Topoisomerase II inhibitor

This drug is Pirarubicin (JP19/INN).
KEGG drug D01885
Also called: Therarubicin (TN)

## Classification
  Anatomical Therapeutic Chemical (ATC) classification > L ANTINEOPLASTIC AND IMMUNOMODULATING AGENTS > L01 ANTINEOPLASTIC AGENTS > L01D CYTOTOXIC ANTIBIOTICS AND RELATED SUBSTANCES > L01DB Anthracyclines and related substances > L01DB08 Pirarubicin
  Drug groups > Antineoplastic > DG01682  Anthracycline antineoplastic > DG00702  Pirarubicin
  Drug groups > Antineoplastic > DG01529  Topoisomerase inhibitor > DG01527  Topoisomerase II inhibitor > DG00702  Pirarubicin
  Target-based classification of drugs > Enzymes > Isomerases (EC5) > DNA topoisomerase > TOP2
  Drugs listed in the Japanese Pharmacopoeia > Chemicals

## Comment
  Anthracyclines (semisynthetic)
  ATC code: L01DB08
  Chemical structure group: DG00702
  Product (DG00702): D08386<JP>

## Cross-references
  CAS: 72496-41-4
  PubChem: 7848947
  ChEBI: 94770
  LigandBox: D01885
  J-GLOBAL: J22.798F
